# T-box(Ile) regulon

Organism: Streptococcus uberis 0140J
Source: RegPrecise 3
Regulator type: RNA regulatory element
Size: 1 genes in 1 operons
Method: comparative genomics reconstruction; positions are relative to the first gene's start codon

Regulated operons:
Operon ileS
  Element: AAAATAAGAAAAACA... at -259 (score 76.6)
  ileS (SUB1284): Isoleucyl-tRNA synthetase (EC 6.1.1.5)

Biological process: Amino acid metabolism
Effector: Ile-tRNA
Regulator family: RF00230
Regulog: T-box(Ile) - Streptococcaceae
